# QRICH1 (glutamine rich 1)

Organism: Homo sapiens
Source: OmniPath curated transcription factor targets

Targets, with the resources that list them (12):
- WARS2 (tryptophanyl tRNA synthetase 2, mitochondrial): SIGNOR; PMID 33384352
- VARS2 (valyl-tRNA synthetase 2, mitochondrial): SIGNOR; PMID 33384352
- VARS1 (valyl-tRNA synthetase 1): SIGNOR; PMID 33384352
- YARS1 (tyrosyl-tRNA synthetase 1): SIGNOR; PMID 33384352
- FARS2 (phenylalanyl-tRNA synthetase 2, mitochondrial): SIGNOR; PMID 33384352
- TARS2 (threonyl-tRNA synthetase 2, mitochondrial): SIGNOR; PMID 33384352
- YARS2 (tyrosyl-tRNA synthetase 2): SIGNOR; PMID 33384352
- IARS1 (isoleucyl-tRNA synthetase 1): SIGNOR; PMID 33384352
- GARS1 (glycyl-tRNA synthetase 1): SIGNOR; PMID 33384352
- FARSB (phenylalanyl-tRNA synthetase subunit beta): SIGNOR; PMID 33384352
- EARS2 (glutamyl-tRNA synthetase 2, mitochondrial): SIGNOR; PMID 33384352
- WARS1 (tryptophanyl-tRNA synthetase 1): SIGNOR; PMID 33384352
